# Fraxidin
KEGG compound C17479
Also called: 8-Hydroxy-6,7-dimethoxy-2H-1-benzopyran-2-one

[Properties]
- Formula: C11H10O5
- Exact mass: 222.0528
- Mol weight: 222.19

[Cross-references]
- CAS: 525-21-3
- PubChem: 96023827
- ChEBI: 81120
- KNApSAcK: C00019875
- J-GLOBAL: J11.697A
